MNXR117877: camphor 5-monooxygenase

Reaction: (1S,4S)-camphor + 2 a reduced putidaredoxin [iron-sulfur] cluster + 2 H(+) + O2 = 2 an oxidized putidaredoxin [iron-sulfur] cluster + (1S,4S,5R)-5-hydroxycamphor + H2O
Mass and charge balanced.
Compounds:
- (1S,4S)-camphor (MNXM1108054; chebi:15397), C10H16O, charge 0, SMILES CC1(C)[C@H]2CC[C@]1(C)C(=O)C2
- a reduced putidaredoxin [iron-sulfur] cluster (MNXM163571; metacycM:Reduced-Putidaredoxins), Fe2S2*8, charge 1, SMILES [*][*][Fe+2]1([*][*])[S-2][Fe+3]([*][*])([*][*])[S-2]1
- H(+) (MNXM1; mnx:PROTON), H, charge 1, SMILES [H+]
- O2 (MNXM735438; chebi:15379), O2, charge 0, SMILES O=O
- an oxidized putidaredoxin [iron-sulfur] cluster (MNXM12543; metacycM:Oxidized-Putidaredoxins), Fe2S2*8, charge 2, SMILES [*][*][Fe+3]1([*][*])[S-2][Fe+3]([*][*])([*][*])[S-2]1
- (1S,4S,5R)-5-hydroxycamphor (MNXM97356; metacycM:CPD-14062), C10H16O2, charge 0, SMILES CC1(C)[C@@H]2CC(=O)[C@@]1(C)C[C@H]2O
- H2O (WATER; mnx:WATER), H2O, charge 0, SMILES [H]O[H]
EC numbers: 1.14.15.1 (camphor 5-monooxygenase)

The same reaction in each source database:
- MetaCyc RXN-13041: (S)-camphor + 2 a reduced putidaredoxin [iron-sulfur] cluster + dioxygen + 2 H+ => (1S,4S,5R)-5-hydroxycamphor + 2 an oxidized putidaredoxin [iron-sulfur] cluster + H2O
- ModelSEED rxn45420: O2 + 2 H+ + (-)-Camphor + 2 Reduced-Putidaredoxins = H2O + (-)-3-exo-hydroxycamphor + 2 Oxidized-Putidaredoxins
